RHEA:11644: anthocyanidin reductase [(2R,3R)-flavan-3-ol-forming]

Enzyme classification: EC 1.3.1.77, anthocyanidin reductase [(2R,3R)-flavan-3-ol-forming]
Equation: a (2R,3R)-flavan-3-ol + 2 NADP(+) = an anthocyanidin with a 3-hydroxy group + 2 NADPH + 2 H(+)
Left side:
- a (2R,3R)-flavan-3-ol [(2R,3R)-flavan-3-ol]: CHEBI:134086; formula C15H4O2R10, charge 0; SMILES *c1c(*)c(*)c([C@H]2Oc3c(*)c(*)c(*)c(*)c3C(*)[C@H]2O)c(*)c1*
- 2 x NADP(+) [NADP(3−)]: CHEBI:58349; formula C21H25N7O17P3, charge -3; SMILES NC(=O)c1ccc[n+]([C@@H]2O[C@H](COP(=O)([O-])OP(=O)([O-])OC[C@H]3O[C@@H](n4cnc5c(N)ncnc54)[C@H](OP(=O)([O-])[O-])[C@@H]3O)[C@@H](O)[C@H]2O)c1
Right side:
- an anthocyanidin with a 3-hydroxy group [3-hydroxyanthocyanidin betaine]: CHEBI:134087; formula C15O2R10, charge 0; SMILES *c1c(*)c(*)c(-c2[o+]c3c(*)c(*)c(*)c(*)c3c(*)c2[O-])c(*)c1*
- 2 x NADPH [NADPH(4−)]: CHEBI:57783; formula C21H26N7O17P3, charge -4; SMILES NC(=O)C1=CN([C@@H]2O[C@H](COP(=O)([O-])OP(=O)([O-])OC[C@H]3O[C@@H](n4cnc5c(N)ncnc54)[C@H](OP(=O)([O-])[O-])[C@@H]3O)[C@@H](O)[C@H]2O)C=CC1
- 2 x H(+) [hydron]: CHEBI:15378; formula H, charge 1; SMILES [H+]
Reaction SMILES (left to right): *C1=C(*)C(*)=C([C@H]2OC3=C(*)C(*)=C(*)C(*)=C3C(*)[C@H]2O)C(*)=C1*.NC(=O)C1=CC=C[N+]([C@@H]2O[C@H](COP(=O)([O-])OP(=O)([O-])OC[C@H]3O[C@@H](N4C=NC5=C4N=CN=C5N)[C@H](OP(=O)([O-])[O-])[C@@H]3O)[C@@H](O)[C@H]2O)=C1.NC(=O)C1=CC=C[N+]([C@@H]2O[C@H](COP(=O)([O-])OP(=O)([O-])OC[C@H]3O[C@@H](N4C=NC5=C4N=CN=C5N)[C@H](OP(=O)([O-])[O-])[C@@H]3O)[C@@H](O)[C@H]2O)=C1>>*C1=C(*)C(*)=C(C2=[O+]/C3=C(*)C(*)=C(*)C(*)=C3/C(*)=C\2[O-])C(*)=C1*.NC(=O)C1=CN([C@@H]2O[C@H](COP(=O)([O-])OP(=O)([O-])OC[C@H]3O[C@@H](N4C=NC5=C4N=CN=C5N)[C@H](OP(=O)([O-])[O-])[C@@H]3O)[C@@H](O)[C@H]2O)C=CC1.NC(=O)C1=CN([C@@H]2O[C@H](COP(=O)([O-])OP(=O)([O-])OC[C@H]3O[C@@H](N4C=NC5=C4N=CN=C5N)[C@H](OP(=O)([O-])[O-])[C@@H]3O)[C@@H](O)[C@H]2O)C=CC1.[H+].[H+]
Status: approved, chemically balanced.
Cross-references: MetaCyc RXN-10693; KEGG R07352

Enzymes curated in Swiss-Prot (1 proteins, 1 organisms):
- Arabidopsis thaliana (Mouse-ear cress): BAN, Anthocyanidin reductase (Q9SEV0; experimental; PMID:12532018, PMID:14725861)

Literature: PMID:12532018, PMID:14725861
